Relations of Homo sapiens NUPR2 in Comparative Toxicogenomics Database, through Pathway Commons

NUPR2 is affected by aflatoxin B1 [PMID 30157460]; benzo[a]pyrene [PMID 27901495]; cisplatin [PMID 27392435]; niclosamide [PMID 36318118]; rotenone [PMID 29955902]; sodium arsenite [PMID 29301061]; valproic acid [PMID 29154799].